Source: MiMeDB, the Microbial Metabolites Database

Reactions (main precursor => main product)
CL(10:0/10:0/15:1(11Z)/25:1(11Z)) => 2-MLCL(10:0/0:0/15:1(11Z)/25:1(11Z)); enzyme: Cardiolipin-specific deacylase 1, mitochondrial; found in 2 microbes, among them Saccharomyces cerevisiae, Schizosaccharomyces pombe; source RHEA
CL(10:0/10:0/15:1(11Z)/25:1(9Z)) => 2-MLCL(10:0/0:0/15:1(11Z)/25:1(9Z)); enzyme: Cardiolipin-specific deacylase 1, mitochondrial; found in 2 microbes, among them Saccharomyces cerevisiae, Schizosaccharomyces pombe; source RHEA
CL(10:0/10:0/15:1(11Z)/27:0) => 2-MLCL(10:0/0:0/15:1(11Z)/27:0); enzyme: Cardiolipin-specific deacylase 1, mitochondrial; found in 2 microbes, among them Saccharomyces cerevisiae, Schizosaccharomyces pombe; source RHEA
CL(10:0/10:0/15:1(11Z)/27:1(11Z)) => 2-MLCL(10:0/0:0/15:1(11Z)/27:1(11Z)); enzyme: Cardiolipin-specific deacylase 1, mitochondrial; found in 2 microbes, among them Saccharomyces cerevisiae, Schizosaccharomyces pombe; source RHEA
CL(10:0/10:0/15:1(11Z)/27:1(9Z)) => 2-MLCL(10:0/0:0/15:1(11Z)/27:1(9Z)); enzyme: Cardiolipin-specific deacylase 1, mitochondrial; found in 2 microbes, among them Saccharomyces cerevisiae, Schizosaccharomyces pombe; source RHEA
CL(10:0/10:0/15:1(11Z)/29:0) => 2-MLCL(10:0/0:0/15:1(11Z)/29:0); enzyme: Cardiolipin-specific deacylase 1, mitochondrial; found in 2 microbes, among them Saccharomyces cerevisiae, Schizosaccharomyces pombe; source RHEA
CL(10:0/10:0/15:1(9Z)/25:0) => 2-MLCL(10:0/0:0/15:1(9Z)/25:0); enzyme: Cardiolipin-specific deacylase 1, mitochondrial; found in 2 microbes, among them Saccharomyces cerevisiae, Schizosaccharomyces pombe; source RHEA
CL(10:0/10:0/15:1(9Z)/25:1(11Z)) => 2-MLCL(10:0/0:0/15:1(9Z)/25:1(11Z)); enzyme: Cardiolipin-specific deacylase 1, mitochondrial; found in 2 microbes, among them Saccharomyces cerevisiae, Schizosaccharomyces pombe; source RHEA
CL(10:0/10:0/15:1(9Z)/25:1(9Z)) => 2-MLCL(10:0/0:0/15:1(9Z)/25:1(9Z)); enzyme: Cardiolipin-specific deacylase 1, mitochondrial; found in 2 microbes, among them Saccharomyces cerevisiae, Schizosaccharomyces pombe; source RHEA
CL(10:0/10:0/15:1(9Z)/27:0) => 2-MLCL(10:0/0:0/15:1(9Z)/27:0); enzyme: Cardiolipin-specific deacylase 1, mitochondrial; found in 2 microbes, among them Saccharomyces cerevisiae, Schizosaccharomyces pombe; source RHEA
CL(10:0/10:0/15:1(9Z)/27:1(11Z)) => 2-MLCL(10:0/0:0/15:1(9Z)/27:1(11Z)); enzyme: Cardiolipin-specific deacylase 1, mitochondrial; found in 2 microbes, among them Saccharomyces cerevisiae, Schizosaccharomyces pombe; source RHEA
CL(10:0/10:0/15:1(9Z)/27:1(9Z)) => 2-MLCL(10:0/0:0/15:1(9Z)/27:1(9Z)); enzyme: Cardiolipin-specific deacylase 1, mitochondrial; found in 2 microbes, among them Saccharomyces cerevisiae, Schizosaccharomyces pombe; source RHEA
CL(10:0/10:0/15:1(9Z)/29:0) => 2-MLCL(10:0/0:0/15:1(9Z)/29:0); enzyme: Cardiolipin-specific deacylase 1, mitochondrial; found in 2 microbes, among them Saccharomyces cerevisiae, Schizosaccharomyces pombe; source RHEA
CL(10:0/10:0/16:0/22:0) => 2-MLCL(10:0/0:0/16:0/22:0); enzyme: Cardiolipin-specific deacylase 1, mitochondrial; found in 2 microbes, among them Saccharomyces cerevisiae, Schizosaccharomyces pombe; source RHEA
CL(10:0/10:0/16:0/24:0) => 2-MLCL(10:0/0:0/16:0/24:0); enzyme: Cardiolipin-specific deacylase 1, mitochondrial; found in 2 microbes, among them Saccharomyces cerevisiae, Schizosaccharomyces pombe; source RHEA
CL(10:0/10:0/16:0/24:1(11Z)) => 2-MLCL(10:0/0:0/16:0/24:1(11Z)); enzyme: Cardiolipin-specific deacylase 1, mitochondrial; found in 2 microbes, among them Saccharomyces cerevisiae, Schizosaccharomyces pombe; source RHEA
CL(10:0/10:0/16:0/24:1(9Z)) => 2-MLCL(10:0/0:0/16:0/24:1(9Z)); enzyme: Cardiolipin-specific deacylase 1, mitochondrial; found in 2 microbes, among them Saccharomyces cerevisiae, Schizosaccharomyces pombe; source RHEA
CL(10:0/10:0/16:0/26:0) => 2-MLCL(10:0/0:0/16:0/26:0); enzyme: Cardiolipin-specific deacylase 1, mitochondrial; found in 2 microbes, among them Saccharomyces cerevisiae, Schizosaccharomyces pombe; source RHEA
CL(10:0/10:0/16:0/26:1(11Z)) => 2-MLCL(10:0/0:0/16:0/26:1(11Z)); enzyme: Cardiolipin-specific deacylase 1, mitochondrial; found in 2 microbes, among them Saccharomyces cerevisiae, Schizosaccharomyces pombe; source RHEA
CL(10:0/10:0/16:0/28:0) => 2-MLCL(10:0/0:0/16:0/28:0); enzyme: Cardiolipin-specific deacylase 1, mitochondrial; found in 2 microbes, among them Saccharomyces cerevisiae, Schizosaccharomyces pombe; source RHEA
CL(10:0/10:0/16:0/28:1(11Z)) => 2-MLCL(10:0/0:0/16:0/28:1(11Z)); enzyme: Cardiolipin-specific deacylase 1, mitochondrial; found in 2 microbes, among them Saccharomyces cerevisiae, Schizosaccharomyces pombe; source RHEA
CL(10:0/10:0/16:0/30:0) => 2-MLCL(10:0/0:0/16:0/30:0); enzyme: Cardiolipin-specific deacylase 1, mitochondrial; found in 2 microbes, among them Saccharomyces cerevisiae, Schizosaccharomyces pombe; source RHEA
CL(10:0/10:0/16:1(11Z)/24:0) => 2-MLCL(10:0/0:0/16:1(11Z)/24:0); enzyme: Cardiolipin-specific deacylase 1, mitochondrial; found in 2 microbes, among them Saccharomyces cerevisiae, Schizosaccharomyces pombe; source RHEA
CL(10:0/10:0/16:1(11Z)/24:1(11Z)) => 2-MLCL(10:0/0:0/16:1(11Z)/24:1(11Z)); enzyme: Cardiolipin-specific deacylase 1, mitochondrial; found in 2 microbes, among them Saccharomyces cerevisiae, Schizosaccharomyces pombe; source RHEA
CL(10:0/10:0/16:1(11Z)/24:1(9Z)) => 2-MLCL(10:0/0:0/16:1(11Z)/24:1(9Z)); enzyme: Cardiolipin-specific deacylase 1, mitochondrial; found in 2 microbes, among them Saccharomyces cerevisiae, Schizosaccharomyces pombe; source RHEA
CL(10:0/10:0/16:1(11Z)/26:0) => 2-MLCL(10:0/0:0/16:1(11Z)/26:0); enzyme: Cardiolipin-specific deacylase 1, mitochondrial; found in 2 microbes, among them Saccharomyces cerevisiae, Schizosaccharomyces pombe; source RHEA
CL(10:0/10:0/16:1(11Z)/26:1(11Z)) => 2-MLCL(10:0/0:0/16:1(11Z)/26:1(11Z)); enzyme: Cardiolipin-specific deacylase 1, mitochondrial; found in 2 microbes, among them Saccharomyces cerevisiae, Schizosaccharomyces pombe; source RHEA
CL(10:0/10:0/16:1(11Z)/28:0) => 2-MLCL(10:0/0:0/16:1(11Z)/28:0); enzyme: Cardiolipin-specific deacylase 1, mitochondrial; found in 2 microbes, among them Saccharomyces cerevisiae, Schizosaccharomyces pombe; source RHEA
CL(10:0/10:0/16:1(11Z)/28:1(11Z)) => 2-MLCL(10:0/0:0/16:1(11Z)/28:1(11Z)); enzyme: Cardiolipin-specific deacylase 1, mitochondrial; found in 2 microbes, among them Saccharomyces cerevisiae, Schizosaccharomyces pombe; source RHEA
CL(10:0/10:0/16:1(11Z)/30:0) => 2-MLCL(10:0/0:0/16:1(11Z)/30:0); enzyme: Cardiolipin-specific deacylase 1, mitochondrial; found in 2 microbes, among them Saccharomyces cerevisiae, Schizosaccharomyces pombe; source RHEA
CL(10:0/10:0/16:1(9Z)/24:0) => 2-MLCL(10:0/0:0/16:1(9Z)/24:0); enzyme: Cardiolipin-specific deacylase 1, mitochondrial; found in 2 microbes, among them Saccharomyces cerevisiae, Schizosaccharomyces pombe; source RHEA
CL(10:0/10:0/16:1(9Z)/24:1(11Z)) => 2-MLCL(10:0/0:0/16:1(9Z)/24:1(11Z)); enzyme: Cardiolipin-specific deacylase 1, mitochondrial; found in 2 microbes, among them Saccharomyces cerevisiae, Schizosaccharomyces pombe; source RHEA
CL(10:0/10:0/16:1(9Z)/24:1(9Z)) => 2-MLCL(10:0/0:0/16:1(9Z)/24:1(9Z)); enzyme: Cardiolipin-specific deacylase 1, mitochondrial; found in 2 microbes, among them Saccharomyces cerevisiae, Schizosaccharomyces pombe; source RHEA
CL(10:0/10:0/16:1(9Z)/26:0) => 2-MLCL(10:0/0:0/16:1(9Z)/26:0); enzyme: Cardiolipin-specific deacylase 1, mitochondrial; found in 2 microbes, among them Saccharomyces cerevisiae, Schizosaccharomyces pombe; source RHEA
CL(10:0/10:0/16:1(9Z)/26:1(11Z)) => 2-MLCL(10:0/0:0/16:1(9Z)/26:1(11Z)); enzyme: Cardiolipin-specific deacylase 1, mitochondrial; found in 2 microbes, among them Saccharomyces cerevisiae, Schizosaccharomyces pombe; source RHEA
CL(10:0/10:0/16:1(9Z)/28:0) => 2-MLCL(10:0/0:0/16:1(9Z)/28:0); enzyme: Cardiolipin-specific deacylase 1, mitochondrial; found in 2 microbes, among them Saccharomyces cerevisiae, Schizosaccharomyces pombe; source RHEA
CL(10:0/10:0/16:1(9Z)/28:1(11Z)) => 2-MLCL(10:0/0:0/16:1(9Z)/28:1(11Z)); enzyme: Cardiolipin-specific deacylase 1, mitochondrial; found in 2 microbes, among them Saccharomyces cerevisiae, Schizosaccharomyces pombe; source RHEA
CL(10:0/10:0/16:1(9Z)/30:0) => 2-MLCL(10:0/0:0/16:1(9Z)/30:0); enzyme: Cardiolipin-specific deacylase 1, mitochondrial; found in 2 microbes, among them Saccharomyces cerevisiae, Schizosaccharomyces pombe; source RHEA
CL(10:0/10:0/18:0/20:0) => 2-MLCL(10:0/0:0/18:0/20:0); enzyme: Cardiolipin-specific deacylase 1, mitochondrial; found in 2 microbes, among them Saccharomyces cerevisiae, Schizosaccharomyces pombe; source RHEA
CL(10:0/10:0/18:0/22:0) => 2-MLCL(10:0/0:0/18:0/22:0); enzyme: Cardiolipin-specific deacylase 1, mitochondrial; found in 2 microbes, among them Saccharomyces cerevisiae, Schizosaccharomyces pombe; source RHEA
CL(10:0/10:0/18:0/22:1(11Z)) => 2-MLCL(10:0/0:0/18:0/22:1(11Z)); enzyme: Cardiolipin-specific deacylase 1, mitochondrial; found in 2 microbes, among them Saccharomyces cerevisiae, Schizosaccharomyces pombe; source RHEA
CL(10:0/10:0/18:0/22:1(9Z)) => 2-MLCL(10:0/0:0/18:0/22:1(9Z)); enzyme: Cardiolipin-specific deacylase 1, mitochondrial; found in 2 microbes, among them Saccharomyces cerevisiae, Schizosaccharomyces pombe; source RHEA
CL(10:0/10:0/18:0/24:0) => 2-MLCL(10:0/0:0/18:0/24:0); enzyme: Cardiolipin-specific deacylase 1, mitochondrial; found in 2 microbes, among them Saccharomyces cerevisiae, Schizosaccharomyces pombe; source RHEA
CL(10:0/10:0/18:0/24:1(11Z)) => 2-MLCL(10:0/0:0/18:0/24:1(11Z)); enzyme: Cardiolipin-specific deacylase 1, mitochondrial; found in 2 microbes, among them Saccharomyces cerevisiae, Schizosaccharomyces pombe; source RHEA
CL(10:0/10:0/18:0/24:1(9Z)) => 2-MLCL(10:0/0:0/18:0/24:1(9Z)); enzyme: Cardiolipin-specific deacylase 1, mitochondrial; found in 2 microbes, among them Saccharomyces cerevisiae, Schizosaccharomyces pombe; source RHEA
CL(10:0/10:0/18:0/26:0) => 2-MLCL(10:0/0:0/18:0/26:0); enzyme: Cardiolipin-specific deacylase 1, mitochondrial; found in 2 microbes, among them Saccharomyces cerevisiae, Schizosaccharomyces pombe; source RHEA
CL(10:0/10:0/18:0/26:1(11Z)) => 2-MLCL(10:0/0:0/18:0/26:1(11Z)); enzyme: Cardiolipin-specific deacylase 1, mitochondrial; found in 2 microbes, among them Saccharomyces cerevisiae, Schizosaccharomyces pombe; source RHEA
CL(10:0/10:0/18:0/28:0) => 2-MLCL(10:0/0:0/18:0/28:0); enzyme: Cardiolipin-specific deacylase 1, mitochondrial; found in 2 microbes, among them Saccharomyces cerevisiae, Schizosaccharomyces pombe; source RHEA
CL(10:0/10:0/18:0/28:1(11Z)) => 2-MLCL(10:0/0:0/18:0/28:1(11Z)); enzyme: Cardiolipin-specific deacylase 1, mitochondrial; found in 2 microbes, among them Saccharomyces cerevisiae, Schizosaccharomyces pombe; source RHEA
CL(10:0/10:0/18:0/30:0) => 2-MLCL(10:0/0:0/18:0/30:0); enzyme: Cardiolipin-specific deacylase 1, mitochondrial; found in 2 microbes, among them Saccharomyces cerevisiae, Schizosaccharomyces pombe; source RHEA
CL(10:0/10:0/18:1(11Z)/22:0) => 2-MLCL(10:0/0:0/18:1(11Z)/22:0); enzyme: Cardiolipin-specific deacylase 1, mitochondrial; found in 2 microbes, among them Saccharomyces cerevisiae, Schizosaccharomyces pombe; source RHEA
CL(10:0/10:0/18:1(11Z)/22:1(11Z)) => 2-MLCL(10:0/0:0/18:1(11Z)/22:1(11Z)); enzyme: Cardiolipin-specific deacylase 1, mitochondrial; found in 2 microbes, among them Saccharomyces cerevisiae, Schizosaccharomyces pombe; source RHEA
CL(10:0/10:0/18:1(11Z)/22:1(9Z)) => 2-MLCL(10:0/0:0/18:1(11Z)/22:1(9Z)); enzyme: Cardiolipin-specific deacylase 1, mitochondrial; found in 2 microbes, among them Saccharomyces cerevisiae, Schizosaccharomyces pombe; source RHEA
CL(10:0/10:0/18:1(11Z)/24:0) => 2-MLCL(10:0/0:0/18:1(11Z)/24:0); enzyme: Cardiolipin-specific deacylase 1, mitochondrial; found in 2 microbes, among them Saccharomyces cerevisiae, Schizosaccharomyces pombe; source RHEA
CL(10:0/10:0/18:1(11Z)/24:1(11Z)) => 2-MLCL(10:0/0:0/18:1(11Z)/24:1(11Z)); enzyme: Cardiolipin-specific deacylase 1, mitochondrial; found in 2 microbes, among them Saccharomyces cerevisiae, Schizosaccharomyces pombe; source RHEA
CL(10:0/10:0/18:1(11Z)/24:1(9Z)) => 2-MLCL(10:0/0:0/18:1(11Z)/24:1(9Z)); enzyme: Cardiolipin-specific deacylase 1, mitochondrial; found in 2 microbes, among them Saccharomyces cerevisiae, Schizosaccharomyces pombe; source RHEA
CL(10:0/10:0/18:1(11Z)/26:0) => 2-MLCL(10:0/0:0/18:1(11Z)/26:0); enzyme: Cardiolipin-specific deacylase 1, mitochondrial; found in 2 microbes, among them Saccharomyces cerevisiae, Schizosaccharomyces pombe; source RHEA
CL(10:0/10:0/18:1(11Z)/26:1(11Z)) => 2-MLCL(10:0/0:0/18:1(11Z)/26:1(11Z)); enzyme: Cardiolipin-specific deacylase 1, mitochondrial; found in 2 microbes, among them Saccharomyces cerevisiae, Schizosaccharomyces pombe; source RHEA
CL(10:0/10:0/18:1(11Z)/28:0) => 2-MLCL(10:0/0:0/18:1(11Z)/28:0); enzyme: Cardiolipin-specific deacylase 1, mitochondrial; found in 2 microbes, among them Saccharomyces cerevisiae, Schizosaccharomyces pombe; source RHEA
CL(10:0/10:0/18:1(11Z)/28:1(11Z)) => 2-MLCL(10:0/0:0/18:1(11Z)/28:1(11Z)); enzyme: Cardiolipin-specific deacylase 1, mitochondrial; found in 2 microbes, among them Saccharomyces cerevisiae, Schizosaccharomyces pombe; source RHEA
CL(10:0/10:0/18:1(11Z)/30:0) => 2-MLCL(10:0/0:0/18:1(11Z)/30:0); enzyme: Cardiolipin-specific deacylase 1, mitochondrial; found in 2 microbes, among them Saccharomyces cerevisiae, Schizosaccharomyces pombe; source RHEA
CL(10:0/10:0/18:1(9Z)/22:0) => 2-MLCL(10:0/0:0/18:1(9Z)/22:0); enzyme: Cardiolipin-specific deacylase 1, mitochondrial; found in 2 microbes, among them Saccharomyces cerevisiae, Schizosaccharomyces pombe; source RHEA
CL(10:0/10:0/18:1(9Z)/22:1(11Z)) => 2-MLCL(10:0/0:0/18:1(9Z)/22:1(11Z)); enzyme: Cardiolipin-specific deacylase 1, mitochondrial; found in 2 microbes, among them Saccharomyces cerevisiae, Schizosaccharomyces pombe; source RHEA
CL(10:0/10:0/18:1(9Z)/22:1(9Z)) => 2-MLCL(10:0/0:0/18:1(9Z)/22:1(9Z)); enzyme: Cardiolipin-specific deacylase 1, mitochondrial; found in 2 microbes, among them Saccharomyces cerevisiae, Schizosaccharomyces pombe; source RHEA
CL(10:0/10:0/18:1(9Z)/24:0) => 2-MLCL(10:0/0:0/18:1(9Z)/24:0); enzyme: Cardiolipin-specific deacylase 1, mitochondrial; found in 2 microbes; source RHEA
CL(10:0/10:0/18:1(9Z)/24:1(11Z)) => 2-MLCL(10:0/0:0/18:1(9Z)/24:1(11Z)); enzyme: Cardiolipin-specific deacylase 1, mitochondrial; found in 2 microbes, among them Saccharomyces cerevisiae, Schizosaccharomyces pombe; source RHEA
CL(10:0/10:0/18:1(9Z)/24:1(9Z)) => 2-MLCL(10:0/0:0/18:1(9Z)/24:1(9Z)); enzyme: Cardiolipin-specific deacylase 1, mitochondrial; found in 2 microbes, among them Saccharomyces cerevisiae, Schizosaccharomyces pombe; source RHEA
CL(10:0/10:0/18:1(9Z)/26:0) => 2-MLCL(10:0/0:0/18:1(9Z)/26:0); enzyme: Cardiolipin-specific deacylase 1, mitochondrial; found in 2 microbes, among them Saccharomyces cerevisiae, Schizosaccharomyces pombe; source RHEA
CL(10:0/10:0/18:1(9Z)/26:1(11Z)) => 2-MLCL(10:0/0:0/18:1(9Z)/26:1(11Z)); enzyme: Cardiolipin-specific deacylase 1, mitochondrial; found in 2 microbes, among them Saccharomyces cerevisiae, Schizosaccharomyces pombe; source RHEA
CL(10:0/10:0/18:1(9Z)/28:0) => 2-MLCL(10:0/0:0/18:1(9Z)/28:0); enzyme: Cardiolipin-specific deacylase 1, mitochondrial; found in 2 microbes, among them Saccharomyces cerevisiae, Schizosaccharomyces pombe; source RHEA
CL(10:0/10:0/18:1(9Z)/28:1(11Z)) => 2-MLCL(10:0/0:0/18:1(9Z)/28:1(11Z)); enzyme: Cardiolipin-specific deacylase 1, mitochondrial; found in 2 microbes, among them Saccharomyces cerevisiae, Schizosaccharomyces pombe; source RHEA
CL(10:0/10:0/18:1(9Z)/30:0) => 2-MLCL(10:0/0:0/18:1(9Z)/30:0); enzyme: Cardiolipin-specific deacylase 1, mitochondrial; found in 2 microbes, among them Saccharomyces cerevisiae, Schizosaccharomyces pombe; source RHEA
CL(10:0/10:0/20:0/20:1(11Z)) => 2-MLCL(10:0/0:0/20:0/20:1(11Z)); enzyme: Cardiolipin-specific deacylase 1, mitochondrial; found in 2 microbes, among them Saccharomyces cerevisiae, Schizosaccharomyces pombe; source RHEA
CL(10:0/10:0/20:0/20:1(13Z)) => 2-MLCL(10:0/0:0/20:0/20:1(13Z)); enzyme: Cardiolipin-specific deacylase 1, mitochondrial; found in 2 microbes; source RHEA
CL(10:0/10:0/20:0/22:0) => 2-MLCL(10:0/0:0/20:0/22:0); enzyme: Cardiolipin-specific deacylase 1, mitochondrial; found in 2 microbes, among them Saccharomyces cerevisiae, Schizosaccharomyces pombe; source RHEA
CL(10:0/10:0/20:0/22:1(11Z)) => 2-MLCL(10:0/0:0/20:0/22:1(11Z)); enzyme: Cardiolipin-specific deacylase 1, mitochondrial; found in 2 microbes, among them Saccharomyces cerevisiae, Schizosaccharomyces pombe; source RHEA
CL(10:0/10:0/20:0/22:1(9Z)) => 2-MLCL(10:0/0:0/20:0/22:1(9Z)); enzyme: Cardiolipin-specific deacylase 1, mitochondrial; found in 2 microbes, among them Saccharomyces cerevisiae, Schizosaccharomyces pombe; source RHEA
CL(10:0/10:0/20:0/24:0) => 2-MLCL(10:0/0:0/20:0/24:0); enzyme: Cardiolipin-specific deacylase 1, mitochondrial; found in 2 microbes, among them Saccharomyces cerevisiae, Schizosaccharomyces pombe; source RHEA
CL(10:0/10:0/20:0/24:1(11Z)) => 2-MLCL(10:0/0:0/20:0/24:1(11Z)); enzyme: Cardiolipin-specific deacylase 1, mitochondrial; found in 2 microbes, among them Saccharomyces cerevisiae, Schizosaccharomyces pombe; source RHEA
CL(10:0/10:0/20:0/24:1(9Z)) => 2-MLCL(10:0/0:0/20:0/24:1(9Z)); enzyme: Cardiolipin-specific deacylase 1, mitochondrial; found in 2 microbes, among them Saccharomyces cerevisiae, Schizosaccharomyces pombe; source RHEA

Reaction type: Deacylation